The Following is the description of MukB from Swiss Prot
--------------------------------------------------------

CC -!- FUNCTION: Plays a central role in chromosome condensation,
CC segregation and cell cycle progression. Functions as a homodimer,
CC which is essential for chromosome partition. Involved in negative
CC DNA supercoiling in vivo, and by this means organize and compact
CC chromosomes. May achieve or facilitate chromosome segregation by
CC condensation DNA from both sides of a centrally located replisome
CC during cell division.
CC -!- SUBUNIT: Homodimerization via its hinge domain. Binds to DNA via
CC its C-terminal region. Interacts, and probably forms a ternary
CC complex, with mukE and mukF via its C-terminal region. The complex
CC formation is stimulated by calcium or magnesium. Interacts with
CC tubulin-related protein ftsZ. Identified in a complex with spoT;
CC iscS and ACP.
CC -!- SUBCELLULAR LOCATION: Nucleoid. Restricted to the nucleoid region.
CC -!- DOMAIN: The hinge domain, which separates the large intramolecular
CC coiled coil regions, allows the homodimerization, forming a V-
CC shaped homodimer.
CC -!- SIMILARITY: Belongs to the SMC family. MukB subfamily.

---------------------------------------------------------

PMID: 16368697

DNA reshaping by MukB. Right-handed knotting, left-handed supercoiling.

Petrushenko ZM, Lai CH, Rai R, Rybenkov VV.

J Biol Chem. 2006 Feb 24;281(8):4606-15. Epub 2005 Dec 20.

MukB is a bacterial SMC (structural maintenance of chromosome)
protein required for faithful chromosome segregation in Escherichia
coli. We report here that purified MukB introduces right-handed knots
into DNA in the presence of type-2 topoisomerase, indicating that the
protein promotes intramolecular DNA condensation. The pattern of
generated knots suggests that MukB, similar to eukaryotic condensins,
stabilizes large right-handed DNA loops. In contrast to eukaryotic
condensins, however, the net supercoiling stabilized by MukB was
negative. Furthermore, DNA reshaping by MukB did not require
ATP. These data establish that bacterial condensins alter the shape of
double-stranded DNA in vitro and lend support to the notions that the
right-handed knotting is the most conserved biochemical property of
condensins. Finally, we found that MukB can be eluted from a heparin
column in two distinct forms, one of which is inert in DNA binding or
reshaping. Furthermore, we find that the activity of MukB is
reversibly attenuated during chromatographic separation. Thus, MukB
has a unique set of topological properties, compared with other SMC
proteins, and is likely to exist in two different conformations.
-----------------------------------------------------------

Swiss Prot Description of MukE

CC -!- FUNCTION: Involved in chromosome condensation, segregation and
CC cell cycle progression. May participate in facilitating chromosome
CC segregation by condensation DNA from both sides of a centrally
CC located replisome during cell division. Probably acts via its
CC interaction with mukB and mukF (By similarity).
CC -!- SUBUNIT: Interacts, and probably forms a ternary complex, with
CC mukF and mukB. The complex formation is stimulated by calcium or
CC magnesium (By similarity).
CC -!- SUBCELLULAR LOCATION: Nucleoid. Restricted to the nucleoid region.
CC -!- SIMILARITY: Belongs to the mukE family.
------------------------------------------------------------


Swiss Prot Description of MukF
-!- FUNCTION: Involved in chromosome condensation, segregation and
CC cell cycle progression. May participate in facilitating chromosome
CC segregation by condensation DNA from both sides of a centrally
CC located replisome during cell division. Not required for mini-F
CC plasmid partitioning. Probably acts via its interaction with mukB
CC and mukE. Overexpression results in anucleate cells. It has a
CC calcium binding activity.
CC -!- SUBUNIT: Interacts, and probably forms a ternary complex, with
CC mukE and mukB via its C-terminal region. The complex formation is
CC stimulated by calcium or magnesium. It is required for an
CC interaction between mukE and mukB.
CC -!- SUBCELLULAR LOCATION: Nucleoid. Restricted to the nucleoid region.
CC -!- SIMILARITY: Belongs to the mukF family.
CC -!- CAUTION: Was originally thought to be a killing factor. Ref.5
CC showed that it is not involved in killing system.
-------------------------------------------------------------

SmtA:

FEMS Microbiol Lett. 1995 Nov 1;133(1-2):59-63.
Characterization of the smtA gene encoding an S-adenosylmethionine-dependent
methyltransferase of Escherichia coli.

Yamanaka K, Ogura T, Niki H, Hiraga S.

Department of Molecular Cell Biology, Kumamoto University School of Medicine, Japan.

The mukB operon is located at 21 min on the Escherichia coli chromosome and seems to consist of four genes, orf30 (smtA), mukF, mukE, and mukB. Based on sequence similarity, the promoter-proximal gene, orf30 (smtA), could encode an S-adenosylmethionine-dependent methyltransferase. The smtA gene is not essential for cell growth and its expression is positively regulated by H-NS, an Escherichia coli histone-like protein.

PMID: 8566713
---------------------------------------------------------------

YcbC seems to be a hypothetical at this point

---------------------------------------------------------------

These are the curators' notes on the SEED subsystem MukBEF Chromosome Condensation.